- Marinomonas sp. (strain MWYL1): guaA (A6W2W4; by sequence model)
- Mesoplasma florum (strain ATCC 33453 / NBRC 100688 / NCTC 11704 / L1) (Acholeplasma florum): guaA (Q6F1C4; by sequence model)
- Mesorhizobium japonicum (strain LMG 29417 / CECT 9101 / MAFF 303099) (Mesorhizobium loti (strain MAFF 303099)): guaA (Q987R3; by sequence model)
- Methanobrevibacter smithii (strain ATCC 35061 / DSM 861 / OCM 144 / PS): guaAA (A5UK20; by sequence model)
- Methanocaldococcus jannaschii (strain ATCC 43067 / DSM 2661 / JAL-1 / JCM 10045 / NBRC 100440) (Methanococcus jannaschii): guaAB (Q58531); guaAA (Q58970; by sequence model)
- Methanocella arvoryzae (strain DSM 22066 / NBRC 105507 / MRE50): guaAB (Q0W468; by sequence model); guaAA (Q0W700; by sequence model)
- Methanococcoides burtonii (strain DSM 6242 / NBRC 107633 / OCM 468 / ACE-M): guaAA (Q12UJ5; by sequence model); guaAB (Q12ZP6; by sequence model)
- Methanococcus aeolicus (strain ATCC BAA-1280 / DSM 17508 / OCM 812 / Nankai-3): guaAA (A6UVC9; by sequence model)
- Methanococcus maripaludis (strain C5 / ATCC BAA-1333): guaAA (A4FW79; by sequence model)
- Methanococcus maripaludis (strain C6 / ATCC BAA-1332): guaAA (A9A9L8; by sequence model)
- Methanococcus maripaludis (strain C7 / ATCC BAA-1331): guaAB (A6VFI6; by sequence model); guaAA (A6VH31; by sequence model)
- Methanococcus maripaludis (strain DSM 14266 / JCM 13030 / NBRC 101832 / S2 / LL): guaAA (Q6LXA7; by sequence model); guaAB (Q6LYU3; by sequence model)
- Methanococcus vannielii (strain ATCC 35089 / DSM 1224 / JCM 13029 / OCM 148 / SB): guaAB (A6UN70; by sequence model); guaAA (A6UQ90; by sequence model)
- Methanoculleus marisnigri (strain ATCC 35101 / DSM 1498 / JR1): guaAA (A3CTG9; by sequence model); guaAB (A3CWS6; by sequence model)
- Methanopyrus kandleri (strain AV19 / DSM 6324 / JCM 9639 / NBRC 100938): guaAA (Q8TXV8; by sequence model); guaAB (Q8TYD7)
- Methanoregula boonei (strain DSM 21154 / JCM 14090 / 6A8): guaAA (A7I661; by sequence model); guaAB (A7IA92; by sequence model)
- Methanosarcina acetivorans (strain ATCC 35395 / DSM 2834 / JCM 12185 / C2A): guaAA (Q8THC7; by sequence model); guaAB (Q8THK3)
- Methanosarcina barkeri (strain Fusaro / DSM 804): guaAB (Q46D96; by sequence model); guaAA (Q46E00; by sequence model)
- Methanosarcina mazei (strain ATCC BAA-159 / DSM 3647 / Goe1 / Go1 / JCM 11833 / OCM 88) (Methanosarcina frisia): guaAA (Q8PXF0; by sequence model); guaAB (Q8PXK0)
- Methanosphaera stadtmanae (strain ATCC 43021 / DSM 3091 / JCM 11832 / MCB-3): guaAA (Q2NER5; by sequence model)
- Methanosphaerula palustris (strain ATCC BAA-1556 / DSM 19958 / E1-9c): guaAB (B8GIB2; by sequence model)
- Methanospirillum hungatei JF-1 (strain ATCC 27890 / DSM 864 / NBRC 100397 / JF-1): guaAA (Q2FL30; by sequence model)
- Methanothermobacter thermautotrophicus (strain ATCC 29096 / DSM 1053 / JCM 10044 / NBRC 100330 / Delta H) (Methanobacterium thermoautotrophicum): guaAA (O26805; by sequence model); guaAB (O26806)
- Methanothrix thermoacetophila (strain DSM 6194 / JCM 14653 / NBRC 101360 / PT) (Methanosaeta thermophila): guaAA (A0B5J1; by sequence model)
- Methylibium petroleiphilum (strain ATCC BAA-1232 / LMG 22953 / PM1): guaA (A2SG95; by sequence model)
- Methylobacillus flagellatus (strain ATCC 51484 / DSM 6875 / VKM B-1610 / KT): guaA (Q1H280; by sequence model)
- Methylococcus capsulatus (strain ATCC 33009 / NCIMB 11132 / Bath): guaA (Q60C21; by sequence model)
- Micrococcus luteus (strain ATCC 4698 / DSM 20030 / JCM 1464 / CCM 169 / CCUG 5858 / IAM 1056 / NBRC 3333 / NCIMB 9278 / NCTC 2665 / VKM Ac-2230) (Micrococcus lysodeikticus): guaA (C5CBZ4; by sequence model)
- Moorella thermoacetica (strain ATCC 39073 / JCM 9320): guaA (Q2RGP2; by sequence model)
- Mycobacterium bovis (strain ATCC BAA-935 / AF2122/97): guaA (P0A5A2)
- Mycobacterium bovis (strain BCG / Pasteur 1173P2): guaA (A1KP87; by sequence model)
- Mycobacterium bovis (strain BCG / Tokyo 172 / ATCC 35737 / TMC 1019): guaA (C1AHL0; by sequence model)
- Mycobacterium leprae (strain Br4923): guaA (B8ZUE2; by sequence model)
- Mycobacterium leprae (strain TN): guaA (P46810)
- Mycobacterium marinum (strain ATCC BAA-535 / M): guaA (B2HDP0; by sequence model)
- Mycobacterium tuberculosis (strain ATCC 25177 / H37Ra): guaA (A5U871; by sequence model)
- Mycobacterium tuberculosis (strain CDC 1551 / Oshkosh): guaA (P9WMS6)
- Mycolicibacterium paratuberculosis (strain ATCC BAA-968 / K-10) (Mycobacterium paratuberculosis): guaA (Q73U79; by sequence model)
- Mycosarcoma maydis (Corn smut fungus) (Ustilago maydis): GUA1 (Q4P763; by similarity)
- Natranaerobius thermophilus (strain ATCC BAA-1301 / DSM 18059 / JW/NM-WN-LF): guaA (B2A5V5; by sequence model)
- Natronomonas pharaonis (strain ATCC 35678 / DSM 2160 / CIP 103997 / JCM 8858 / NBRC 14720 / NCIMB 2260 / Gabara) (Halobacterium pharaonis): guaAB (Q3IS14; by sequence model); guaAA (Q3ITY2; by sequence model)
- Neisseria gonorrhoeae (strain ATCC 700825 / FA 1090): guaA (Q5F4X9; by sequence model)
- Neisseria gonorrhoeae (strain NCCP11945): guaA (B4RJH7; by sequence model)
- Neisseria meningitidis serogroup A / serotype 4A (strain DSM 15465 / Z2491): guaA (Q9JW60)
- Neisseria meningitidis serogroup B (strain ATCC BAA-335 / MC58): guaA (Q9JXR2)
- Neisseria meningitidis serogroup C (strain 053442): guaA (A9M138; by sequence model)
- Neisseria meningitidis serogroup C / serotype 2a (strain ATCC 700532 / DSM 15464 / FAM18): guaA (A1KRY5; by sequence model)
- Nitratidesulfovibrio vulgaris (strain ATCC 29579 / DSM 644 / CCUG 34227 / NCIMB 8303 / VKM B-1760 / Hildenborough) (Desulfovibrio vulgaris): guaA (Q72D86; by sequence model)
- Nitratidesulfovibrio vulgaris (strain DP4) (Desulfovibrio vulgaris): guaA (A1VEV0; by sequence model)
- Nitratidesulfovibrio vulgaris (strain DSM 19637 / Miyazaki F) (Desulfovibrio vulgaris): guaA (B8DNB9; by sequence model)
- Nitratiruptor sp. (strain SB155-2): guaA (A6Q4N8; by sequence model)
- Nitrobacter hamburgensis (strain DSM 10229 / NCIMB 13809 / X14): guaA (Q1QKC3; by sequence model)
- Nitrobacter winogradskyi (strain ATCC 25391 / DSM 10237 / CIP 104748 / NCIMB 11846 / Nb-255): guaA (Q3SQP4; by sequence model)
- Nitrosococcus oceani (strain ATCC 19707 / BCRC 17464 / JCM 30415 / NCIMB 11848 / C-107): guaA (Q3JDG3; by sequence model)
- Nitrosomonas europaea (strain ATCC 19718 / CIP 103999 / KCTC 2705 / NBRC 14298): guaA (Q82XZ6; by sequence model)
- Nitrosomonas eutropha (strain DSM 101675 / C91 / Nm57): guaA (Q0ADW4; by sequence model)
- Nitrosospira multiformis (strain ATCC 25196 / NCIMB 11849 / C 71): guaA (Q2Y9R9; by sequence model)
- Nocardia farcinica (strain IFM 10152): guaA (Q5Z1E9; by sequence model)
- Nostoc punctiforme (strain ATCC 29133 / PCC 73102): guaA (B2J9G3; by sequence model)
- Nostoc sp. (strain PCC 7120 / SAG 25.82 / UTEX 2576): guaA (Q8YT80; by sequence model)
- Oceanobacillus iheyensis (strain DSM 14371 / CIP 107618 / JCM 11309 / KCTC 3954 / HTE831): guaA (Q8CXK8; by sequence model)
- Oleidesulfovibrio alaskensis (strain ATCC BAA-1058 / DSM 17464 / G20) (Desulfovibrio alaskensis): guaA (Q311X7; by sequence model)
- Opitutus terrae (strain DSM 11246 / JCM 15787 / PB90-1): guaA (B1ZNB4; by sequence model)
- Parabacteroides distasonis (strain ATCC 8503 / DSM 20701 / CIP 104284 / JCM 5825 / NCTC 11152): guaA (A6LD04; by sequence model)
- Paraburkholderia phymatum (strain DSM 17167 / CIP 108236 / LMG 21445 / STM815) (Burkholderia phymatum): guaA (B2JIA0; by sequence model)
- Paraburkholderia phytofirmans (strain DSM 17436 / LMG 22146 / PsJN) (Burkholderia phytofirmans): guaA (B2T5G8; by sequence model)
- Paraburkholderia xenovorans (strain LB400): guaA (Q13XE2; by sequence model)
- Parafrankia sp. (strain EAN1pec): guaA (A8LAX2; by sequence model)
- Parastagonospora nodorum (strain SN15 / ATCC MYA-4574 / FGSC 10173) (Glume blotch fungus) (Phaeosphaeria nodorum): GUA1 (Q0UHC4; by similarity)
- Parasynechococcus marenigrum (strain WH8102): guaA (Q7UA53; by sequence model)
- Pasteurella multocida (strain Pm70): guaA (Q9CNX8; by sequence model)
- Pectobacterium atrosepticum (strain SCRI 1043 / ATCC BAA-672) (Erwinia carotovora subsp. atroseptica): guaA (Q6D288; by sequence model)
- Pectobacterium carotovorum subsp. carotovorum (strain PC1): guaA (C6DBG3; by sequence model)
- Pediococcus pentosaceus (strain ATCC 25745 / CCUG 21536 / LMG 10740 / 183-1w): guaA (Q03H14; by sequence model)
- Pelagibacter ubique (strain HTCC1062): guaA (Q4FMW8; by sequence model)
- Pelobacter propionicus (strain DSM 2379 / NBRC 103807 / OttBd1): guaA (A1AQJ8; by sequence model)
- Pelodictyon phaeoclathratiforme (strain DSM 5477 / BU-1): guaA (B4SFX7; by sequence model)
- Petrotoga mobilis (strain DSM 10674 / SJ95): guaA (A9BER7; by sequence model)
- Phenylobacterium zucineum (strain HLK1): guaA (B4R9R7; by sequence model)
- Phocaeicola vulgatus (strain ATCC 8482 / DSM 1447 / JCM 5826 / CCUG 4940 / NBRC 14291 / NCTC 11154) (Bacteroides vulgatus): guaA (A6L686; by sequence model)
- Photobacterium profundum (strain SS9): guaA (Q6LU31; by sequence model)
- Photorhabdus laumondii subsp. laumondii (strain DSM 15139 / CIP 105565 / TT01) (Photorhabdus luminescens subsp. laumondii): guaA (Q7N3K4; by sequence model)
- Picosynechococcus sp. (strain ATCC 27264 / PCC 7002 / PR-6) (Agmenellum quadruplicatum): guaA (B1XLR5; by sequence model)
- Picrophilus torridus (strain ATCC 700027 / DSM 9790 / JCM 10055 / NBRC 100828 / KAW 2/3): guaAA (Q6KZC5; by sequence model); guaAB (Q6L1Q1; by sequence model)
- Polynucleobacter asymbioticus (strain DSM 18221 / CIP 109841 / QLW-P1DMWA-1) (Polynucleobacter necessarius subsp. asymbioticus): guaA (A4SYS2; by sequence model)
- Polynucleobacter necessarius subsp. necessarius (strain STIR1): guaA (B1XTW6; by sequence model)
- Pongo abelii (Sumatran orangutan) (Pongo pygmaeus abelii): GMPS (Q5RA96; physiological direction left-to-right; by similarity)
- Porphyromonas gingivalis (strain ATCC 33277 / DSM 20709 / CIP 103683 / JCM 12257 / NCTC 11834 / 2561): guaA (B2RIF9; by sequence model)
- Porphyromonas gingivalis (strain ATCC BAA-308 / W83): guaA (Q7MWL9; by sequence model)
- Prochlorococcus marinus (strain AS9601): guaA (A2BNG3; by sequence model)
- Prochlorococcus marinus (strain MIT 9215): guaA (A8G223; by sequence model)
- Prochlorococcus marinus (strain MIT 9301): guaA (A3PA84; by sequence model)
- Prochlorococcus marinus (strain MIT 9303): guaA (A2C5P2; by sequence model)
- Prochlorococcus marinus (strain MIT 9312): guaA (Q31DE7; by sequence model)
- Prochlorococcus marinus (strain MIT 9313): guaA (Q7V9A9; by sequence model)
- Prochlorococcus marinus (strain MIT 9515): guaA (A2BTY4; by sequence model)
- Prochlorococcus marinus (strain NATL1A): guaA (A2BZD9; by sequence model)
- Prochlorococcus marinus (strain NATL2A): guaA (Q46I26; by sequence model)
- Prochlorococcus marinus (strain SARG / CCMP1375 / SS120): guaA (Q7VEH5; by sequence model)
- Prochlorococcus marinus subsp. pastoris (strain CCMP1986 / NIES-2087 / MED4): guaA (Q7V3N7; by sequence model)
- Proteus mirabilis (strain HI4320): guaA (B4EY59; by sequence model)
- Pseudoalteromonas atlantica (strain T6c / ATCC BAA-1087): guaA (Q15R63; by sequence model)
- Pseudoalteromonas translucida (strain TAC 125): guaA (Q3IHJ1; by sequence model)
- Pseudomonas aeruginosa (strain ATCC 15692 / DSM 22644 / CIP 104116 / JCM 14847 / LMG 12228 / 1C / PRS 101 / PAO1): guaA (Q9HXM6)
- Pseudomonas aeruginosa (strain LESB58): guaA (B7UXJ9; by sequence model)
- Pseudomonas aeruginosa (strain UCBPP-PA14): guaA (Q02RS2; by sequence model)
- Pseudomonas entomophila (strain DSM 28517 / CCUG 61470 / CECT 7985 / L48): guaA (Q1I5K9; by sequence model)
- Pseudomonas fluorescens (strain ATCC BAA-477 / NRRL B-23932 / Pf-5): guaA (Q4K6W4; by sequence model)
- Pseudomonas fluorescens (strain Pf0-1): guaA (Q3K7D0; by sequence model)
- Pseudomonas fluorescens (strain SBW25): guaA (C3K1K0; by sequence model)
- Pseudomonas putida (strain ATCC 47054 / DSM 6125 / CFBP 8728 / NCIMB 11950 / KT2440): guaA (Q88P21; by sequence model)
- Pseudomonas putida (strain ATCC 700007 / DSM 6899 / JCM 31910 / BCRC 17059 / LMG 24140 / F1): guaA (A5VZC3; by sequence model)
- Pseudomonas putida (strain GB-1): guaA (B0KRE6; by sequence model)
- Pseudomonas putida (strain W619): guaA (B1JDH6; by sequence model)
- Pseudomonas savastanoi pv. phaseolicola (strain 1448A / Race 6) (Pseudomonas syringae pv. phaseolicola (strain 1448A / Race 6)): guaA (Q48LY0; by sequence model)
- Pseudomonas syringae pv. syringae (strain B728a): guaA (Q4ZX09; by sequence model)
- Pseudomonas syringae pv. tomato (strain ATCC BAA-871 / DC3000): guaA (Q886X5; by sequence model)
- Psychrobacter arcticus (strain DSM 17307 / VKM B-2377 / 273-4): guaA (Q4FVS5; by sequence model)
- Psychromonas ingrahamii (strain DSM 17664 / CCUG 51855 / 37): guaA (A1SYT6; by sequence model)
- Pyrobaculum aerophilum (strain ATCC 51768 / DSM 7523 / JCM 9630 / CIP 104966 / NBRC 100827 / IM2): guaA (Q8ZT92; by sequence model)
- Pyrococcus abyssi (strain GE5 / Orsay): guaAA (Q9V0I6; by sequence model); guaAB (Q9V0I7)
- Pyrococcus furiosus (strain ATCC 43587 / DSM 3638 / JCM 8422 / Vc1): guaAB (Q8U0R8); guaAA (Q8U0R9; by sequence model)
- Pyrococcus horikoshii (strain ATCC 700860 / DSM 12428 / JCM 9974 / NBRC 100139 / OT-3): guaAA (O59071; by sequence model); guaAB (O59072)
- Ralstonia nicotianae (strain ATCC BAA-1114 / GMI1000) (Ralstonia solanacearum): guaA (Q8XZG4; by sequence model)
- Ralstonia pickettii (strain 12J): guaA (B2UBD1; by sequence model)
- Rhizobium etli (strain ATCC 51251 / DSM 11541 / JCM 21823 / NBRC 15573 / CFN 42): guaA (Q2KDG7; by sequence model)
- Rhizobium etli (strain CIAT 652): guaA (B3PYH7; by sequence model)
- Rhizobium johnstonii (strain DSM 114642 / LMG 32736 / 3841) (Rhizobium leguminosarum bv. viciae): guaA (Q1MMJ7; by sequence model)
- Rhizobium leguminosarum bv. trifolii (strain WSM2304): guaA (B5ZYE9; by sequence model)
- Rhizobium meliloti (strain 1021) (Ensifer meliloti) (Sinorhizobium meliloti): guaA (Q92SQ3; by sequence model)
- Rhizobium rhizogenes (strain K84 / ATCC BAA-868) (Agrobacterium radiobacter): guaA (B9J7L1; by sequence model)
- Rhodopirellula baltica (strain DSM 10527 / NCIMB 13988 / SH1): guaA (Q7UFS3; by sequence model)
- Rhodopseudomonas palustris (strain ATCC BAA-98 / CGA009): guaA (P60501; by sequence model)
- Rhodopseudomonas palustris (strain BisB18): guaA (Q212S9; by sequence model)
- Rhodopseudomonas palustris (strain HaA2): guaA (Q2IV75; by sequence model)
- Rhodospirillum rubrum (strain ATCC 11170 / ATH 1.1.1 / DSM 467 / LMG 4362 / NCIMB 8255 / S1): guaA (Q2RXI5; by sequence model)
- Rippkaea orientalis (strain PCC 8801 / RF-1) (Cyanothece sp. (strain PCC 8801)): guaA (B7JXM2; by sequence model)
- Roseobacter denitrificans (strain ATCC 33942 / OCh 114) (Erythrobacter sp. (strain OCh 114)) (Roseobacter denitrificans): guaA (Q165N4; by sequence model)
- Ruegeria pomeroyi (strain ATCC 700808 / DSM 15171 / DSS-3) (Silicibacter pomeroyi): guaA (Q5LRL6; by sequence model)
- Ruegeria sp. (strain TM1040) (Silicibacter sp.): guaA (Q1GGV8; by sequence model)
- Ruminiclostridium cellulolyticum (strain ATCC 35319 / DSM 5812 / JCM 6584 / H10) (Clostridium cellulolyticum): guaA (B8I4P0; by sequence model)
- Ruthia magnifica subsp. Calyptogena magnifica: guaA (A1AXH0; by sequence model)
- Saccharolobus islandicus (strain L.S.2.15 / Lassen #1) (Sulfolobus islandicus): guaAB (C3MJX9; by sequence model)
- Saccharolobus islandicus (strain M.14.25 / Kamchatka #1) (Sulfolobus islandicus): guaAB (C3MRT0; by sequence model)
- Saccharolobus islandicus (strain M.16.27) (Sulfolobus islandicus): guaAB (C3N0R9; by sequence model)
- Saccharolobus islandicus (strain M.16.4 / Kamchatka #3) (Sulfolobus islandicus): guaAB (C4KJU6; by sequence model)
- Saccharolobus islandicus (strain Y.G.57.14 / Yellowstone #1) (Sulfolobus islandicus): guaAB (C3N905; by sequence model)
- Saccharolobus islandicus (strain Y.N.15.51 / Yellowstone #2) (Sulfolobus islandicus): guaAB (C3NMG4; by sequence model)
- Saccharolobus solfataricus (strain ATCC 35092 / DSM 1617 / JCM 11322 / P2) (Sulfolobus solfataricus): guaAB (Q97TZ8); guaAA (Q97VZ9; by sequence model)
- Saccharomyces cerevisiae (strain ATCC 204508 / S288c) (Baker's yeast): GUA1 (P38625; curator inference; PMID:8112582)
- Salinibacter ruber (strain DSM 13855 / M31): guaA (Q2S0V0; by sequence model)
- Salmonella agona (strain SL483): guaA (B5F185; by sequence model)
- Salmonella arizonae (strain ATCC BAA-731 / CDC346-86 / RSK2980): guaA (A9MHM5; by sequence model)
- Salmonella choleraesuis (strain SC-B67): guaA (Q57LJ8; by sequence model)
- Salmonella dublin (strain CT_02021853): guaA (B5FR52; by sequence model)
- Salmonella enteritidis PT4 (strain P125109): guaA (B5R569; by sequence model)
- Salmonella gallinarum (strain 287/91 / NCTC 13346): guaA (B5RCX9; by sequence model)
- Salmonella heidelberg (strain SL476): guaA (B4TD82; by sequence model)
- Salmonella newport (strain SL254): guaA (B4T0N7; by sequence model)
- Salmonella paratyphi A (strain AKU_12601): guaA (B5BAZ5; by sequence model)
- Salmonella paratyphi A (strain ATCC 9150 / SARB42): guaA (Q5PI52; by sequence model)
- Salmonella paratyphi B (strain ATCC BAA-1250 / SPB7): guaA (A9N218; by sequence model)
- Salmonella paratyphi C (strain RKS4594): guaA (C0PYP4; by sequence model)
- Salmonella schwarzengrund (strain CVM19633): guaA (B4TR83; by sequence model)
- Salmonella typhi: guaA (Q8Z4Q3; by sequence model)
- Salmonella typhimurium (strain LT2 / SGSC1412 / ATCC 700720): guaA (Q8ZN60; by sequence model)
- Schizosaccharomyces pombe (strain 972 / ATCC 24843) (Fission yeast): gua2 (Q9P772; by similarity)
- Serratia proteamaculans (strain 568): guaA (A8GHV1; by sequence model)
- Shewanella amazonensis (strain ATCC BAA-1098 / SB2B): guaA (A1S856; by sequence model)
- Shewanella baltica (strain OS155 / ATCC BAA-1091): guaA (A3D6V2; by sequence model)
- Shewanella baltica (strain OS185): guaA (A6WQP0; by sequence model)
- Shewanella baltica (strain OS195): guaA (A9KWW6; by sequence model)
- Shewanella baltica (strain OS223): guaA (B8E9T4; by sequence model)
- Shewanella denitrificans (strain OS217 / ATCC BAA-1090 / DSM 15013): guaA (Q12PS0; by sequence model)
- Shewanella frigidimarina (strain NCIMB 400): guaA (Q085S4; by sequence model)
- Shewanella halifaxensis (strain HAW-EB4): guaA (B0TLJ4; by sequence model)
- Shewanella loihica (strain ATCC BAA-1088 / PV-4): guaA (A3QCH0; by sequence model)
- Shewanella oneidensis (strain ATCC 700550 / JCM 31522 / CIP 106686 / LMG 19005 / NCIMB 14063 / MR-1): guaA (Q8EC52; by sequence model)
- Shewanella pealeana (strain ATCC 700345 / ANG-SQ1): guaA (A8H254; by sequence model)
- Shewanella piezotolerans (strain WP3 / JCM 13877): guaA (B8CKS4; by sequence model)
- Shewanella putrefaciens (strain CN-32 / ATCC BAA-453): guaA (A4Y8T3; by sequence model)
- Shewanella sediminis (strain HAW-EB3): guaA (A8FY04; by sequence model)
- Shewanella sp. (strain ANA-3): guaA (A0KUK2; by sequence model)
- Shewanella sp. (strain MR-4): guaA (Q0HKV2; by sequence model)
- Shewanella sp. (strain MR-7): guaA (Q0HX50; by sequence model)
- Shewanella sp. (strain W3-18-1): guaA (A1RHR0; by sequence model)
- Shewanella woodyi (strain ATCC 51908 / MS32): guaA (B1KLC1; by sequence model)
- Shigella boydii serotype 18 (strain CDC 3083-94 / BS512): guaA (B2TXT2; by sequence model)
- Shigella boydii serotype 4 (strain Sb227): guaA (Q31XY3; by sequence model)
- Shigella dysenteriae serotype 1 (strain Sd197): guaA (Q32D55; by sequence model)
- Shigella flexneri: guaA (Q83QL1; by sequence model)
- Shigella flexneri serotype 5b (strain 8401): guaA (Q0T212; by sequence model)
- Shigella sonnei (strain Ss046): guaA (Q3YZ45; by sequence model)
- Shouchella clausii (strain KSM-K16) (Alkalihalobacillus clausii): guaA (Q5WJI0; by sequence model)
- Sinorhizobium fredii (strain NBRC 101917 / NGR234): guaA (C3MCS5; by sequence model)
- Sinorhizobium medicae (strain WSM419) (Ensifer medicae): guaA (A6UFA3; by sequence model)
- Sodalis glossinidius (strain morsitans): guaA (Q2NS52; by sequence model)
- Solidesulfovibrio magneticus (strain ATCC 700980 / DSM 13731 / RS-1) (Desulfovibrio magneticus): guaA (C4XSN8; by sequence model)
- Spiroplasma kunkelii: guaA (P60502; by sequence model)
- Staphylococcus aureus (strain COL): guaA (Q5HIQ6; by sequence model)
- Staphylococcus aureus (strain JH1): guaA (A6TYP2; by sequence model)
- Staphylococcus aureus (strain JH9): guaA (A5IPX0; by sequence model)
- Staphylococcus aureus (strain MRSA252): guaA (Q6GJQ6; by sequence model)
- Staphylococcus aureus (strain MSSA476): guaA (Q6GC81; by sequence model)
- Staphylococcus aureus (strain MW2): guaA (Q8NY69; by sequence model)
- Staphylococcus aureus (strain Mu3 / ATCC 700698): guaA (A7WY93; by sequence model)
- Staphylococcus aureus (strain Mu50 / ATCC 700699): guaA (P64296; by sequence model)
- Staphylococcus aureus (strain N315): guaA (P99105; by sequence model)
- Staphylococcus aureus (strain NCTC 8325 / PS 47): guaA (Q2G0Y6; by sequence model)
- Staphylococcus aureus (strain Newman): guaA (A6QE71; by sequence model)
- Staphylococcus aureus (strain USA300 / TCH1516): guaA (A8Z0R1; by sequence model)
- Staphylococcus aureus (strain USA300): guaA (Q2FJM5; by sequence model)
- Staphylococcus aureus (strain bovine RF122 / ET3-1): guaA (Q2YVL5; by sequence model)
- Staphylococcus carnosus (strain TM300): guaA (B9DLM7; by sequence model)
- Staphylococcus epidermidis (strain ATCC 12228 / FDA PCI 1200): guaA (Q8CMQ8; by sequence model)
- Staphylococcus epidermidis (strain ATCC 35984 / DSM 28319 / BCRC 17069 / CCUG 31568 / BM 3577 / RP62A): guaA (Q5HRX1; by sequence model)
- Staphylococcus haemolyticus (strain JCSC1435): guaA (Q4L386; by sequence model)
- Staphylococcus saprophyticus subsp. saprophyticus (strain ATCC 15305 / DSM 20229 / NCIMB 8711 / NCTC 7292 / S-41): guaA (Q49UU9; by sequence model)
- Stenotrophomonas maltophilia (strain K279a): guaA (B2FNS1; by sequence model)
- Stenotrophomonas maltophilia (strain R551-3): guaA (B4SSX7; by sequence model)
- Streptococcus agalactiae serotype III (strain NEM316): guaA (Q8E5M8; by sequence model)
- Streptococcus agalactiae serotype Ia (strain ATCC 27591 / A909 / CDC SS700): guaA (Q3K1C0; by sequence model)
- Streptococcus agalactiae serotype V (strain ATCC BAA-611 / 2603 V/R): guaA (Q8DZX7; by sequence model)
- Streptococcus equi subsp. equi (strain 4047): guaA (C0MAM2; by sequence model)
- Streptococcus equi subsp. zooepidemicus (strain H70): guaA (C0MFC7; by sequence model)
- Streptococcus mutans serotype c (strain ATCC 700610 / UA159): guaA (Q8DU81; by sequence model)
- Streptococcus pneumoniae (strain 70585): guaA (C1C842; by sequence model)
- Streptococcus pneumoniae (strain ATCC 700669 / Spain 23F-1): guaA (B8ZKZ5; by sequence model)
- Streptococcus pneumoniae (strain ATCC BAA-255 / R6): guaA (P64298; by sequence model)
- Streptococcus pneumoniae (strain CGSP14): guaA (B2IQR1; by sequence model)
- Streptococcus pneumoniae (strain Hungary19A-6): guaA (B1ICM9; by sequence model)
- Streptococcus pneumoniae (strain JJA): guaA (C1CF29; by sequence model)
- Streptococcus pneumoniae (strain P1031): guaA (C1CLE8; by sequence model)
- Streptococcus pneumoniae (strain Taiwan19F-14): guaA (C1CQS0; by sequence model)
- Streptococcus pneumoniae serotype 19F (strain G54): guaA (B5E5U0; by sequence model)
- Streptococcus pneumoniae serotype 2 (strain D39 / NCTC 7466): guaA (Q04JQ8; by sequence model)
- Streptococcus pneumoniae serotype 4 (strain ATCC BAA-334 / TIGR4): guaA (P64297; by sequence model)
- Streptococcus pyogenes serotype M1: guaA (P64299; by sequence model)
- Streptococcus pyogenes serotype M12 (strain MGAS2096): guaA (Q1JBM8; by sequence model)
- Streptococcus pyogenes serotype M12 (strain MGAS9429): guaA (Q1JLL1; by sequence model)
- Streptococcus pyogenes serotype M18 (strain MGAS8232): guaA (P64300; by sequence model)
- Streptococcus pyogenes serotype M2 (strain MGAS10270): guaA (Q1JGP6; by sequence model)
- Streptococcus pyogenes serotype M28 (strain MGAS6180): guaA (Q48TF6; by sequence model)
- Streptococcus pyogenes serotype M3 (strain ATCC BAA-595 / MGAS315): guaA (P0DB54; by sequence model)
- Streptococcus pyogenes serotype M3 (strain SSI-1): guaA (P0DB55; by sequence model)
- Streptococcus pyogenes serotype M4 (strain MGAS10750): guaA (Q1J6G5; by sequence model)
- Streptococcus pyogenes serotype M49 (strain NZ131): guaA (B5XLN9; by sequence model)
- Streptococcus pyogenes serotype M5 (strain Manfredo): guaA (A2RED2; by sequence model)
- Streptococcus pyogenes serotype M6 (strain ATCC BAA-946 / MGAS10394): guaA (Q5XC20; by sequence model)
- Streptococcus thermophilus (strain ATCC BAA-250 / LMG 18311): guaA (Q5M4P4; by sequence model)
- Streptococcus thermophilus (strain CNRZ 1066): guaA (Q5M029; by sequence model)
- Streptococcus uberis (strain ATCC BAA-854 / 0140J): guaA (B9DUB2; by sequence model)
- Streptomyces avermitilis (strain ATCC 31267 / DSM 46492 / JCM 5070 / NBRC 14893 / NCIMB 12804 / NRRL 8165 / MA-4680): guaA (Q82HM9; by sequence model)
- Streptomyces coelicolor (strain ATCC BAA-471 / A3(2) / M145): guaA (Q9L0H2)
- Sulfolobus acidocaldarius (strain ATCC 33909 / DSM 639 / JCM 8929 / NBRC 15157 / NCIMB 11770): guaAA (Q8X239; by sequence model)
- Sulfurimonas denitrificans (strain ATCC 33889 / DSM 1251) (Thiomicrospira denitrificans (strain ATCC 33889 / DSM 1251)): guaA (Q30TH8; by sequence model)
- Sulfurisphaera tokodaii (strain DSM 16993 / JCM 10545 / NBRC 100140 / 7) (Sulfolobus tokodaii): guaAB (Q96Y23); guaAA (Q974T4; by sequence model)
- Sulfurovum sp. (strain NBC37-1): guaA (A6QBI5; by sequence model)
- Symbiobacterium thermophilum (strain DSM 24528 / JCM 14929 / IAM 14863 / T): guaA (Q67S57; by sequence model)
- Synechococcus sp. (strain ATCC 27144 / PCC 6301 / SAUG 1402/1) (Anacystis nidulans): guaA (Q5N2F8; by sequence model)
- Synechococcus sp. (strain CC9311): guaA (Q0IE37; by sequence model)
- Synechococcus sp. (strain CC9605): guaA (Q3ANK7; by sequence model)
- Synechococcus sp. (strain CC9902): guaA (Q3B0W1; by sequence model)
- Synechocystis sp. (strain ATCC 27184 / PCC 6803 / Kazusa): guaA (P49057)
- Syntrophomonas wolfei subsp. wolfei (strain DSM 2245B / Goettingen): guaA (Q0AW22; by sequence model)
- Syntrophotalea carbinolica (strain DSM 2380 / NBRC 103641 / GraBd1) (Pelobacter carbinolicus): guaA (Q3A590; by sequence model)
- Teredinibacter turnerae (strain ATCC 39867 / T7901): guaA (C5BLU3; by sequence model)
- Thermobifida fusca (strain YX): guaA (Q47LQ0; by sequence model)
- Thermococcus kodakarensis (strain ATCC BAA-918 / JCM 12380 / KOD1) (Pyrococcus kodakaraensis (strain KOD1)): guaAB (Q5JFM1; by sequence model); guaAA (Q5JFM4; by sequence model)
- Thermomicrobium roseum (strain ATCC 27502 / DSM 5159 / P-2): guaA (B9L0W3; by sequence model)
- Thermoplasma acidophilum (strain ATCC 25905 / DSM 1728 / JCM 9062 / NBRC 15155 / AMRC-C165): guaAB (Q9HIH8); guaAA (Q9HJM3; by sequence model)
- Thermoplasma volcanium (strain ATCC 51530 / DSM 4299 / JCM 9571 / NBRC 15438 / GSS1): guaAA (Q979P8; by sequence model); guaAB (Q97C09)
- Thermosipho africanus (strain TCF52B): guaA (B7IHI2; by sequence model)
- Thermosipho melanesiensis (strain DSM 12029 / CIP 104789 / BI429): guaA (A6LKY1; by sequence model)
- Thermosynechococcus vestitus (strain NIES-2133 / IAM M-273 / BP-1): guaA (Q8DGA5; by sequence model)
- Thermotoga maritima (strain ATCC 43589 / DSM 3109 / JCM 10099 / NBRC 100826 / MSB8): guaA (Q9X2E0)
- Thermotoga petrophila (strain ATCC BAA-488 / DSM 13995 / JCM 10881 / RKU-1): guaA (A5ILP6; by sequence model)
- Thermotoga sp. (strain RQ2): guaA (B1LAK3; by sequence model)
- Thermus thermophilus (strain ATCC 27634 / DSM 579 / HB8): guaA (Q5SI28; by sequence model)
- Thermus thermophilus (strain ATCC BAA-163 / DSM 7039 / HB27): guaA (Q72IE5; by sequence model)
- Thiobacillus denitrificans (strain ATCC 25259 / T1): guaA (Q3SI29; by sequence model)
- Tolumonas auensis (strain DSM 9187 / NBRC 110442 / TA 4): guaA (C4L8C4; by sequence model)
- Treponema denticola (strain ATCC 35405 / DSM 14222 / CIP 103919 / JCM 8153 / KCTC 15104): guaA (Q73LZ4; by sequence model)
- Trichormus variabilis (strain ATCC 29413 / PCC 7937) (Anabaena variabilis): guaA (Q3MEA8; by sequence model)
- Tropheryma whipplei (strain TW08/27) (Whipple's bacillus): guaA (Q83ID3; by sequence model)
- Tropheryma whipplei (strain Twist) (Whipple's bacillus): guaA (Q83GZ6; by sequence model)
- Vesicomyosocius okutanii subsp. Calyptogena okutanii (strain HA): guaA (A5CVV4; by sequence model)
- Vibrio atlanticus (strain LGP32) (Vibrio splendidus (strain Mel32)): guaA (B7VJU8; by sequence model)
- Vibrio campbellii (strain ATCC BAA-1116): guaA (A7MU26; by sequence model)
- Vibrio cholerae serotype O1 (strain ATCC 39315 / El Tor Inaba N16961): guaA (Q9KTW2)
- Vibrio cholerae serotype O1 (strain ATCC 39541 / Classical Ogawa 395 / O395): guaA (A5F3F1; by sequence model)
- Vibrio cholerae serotype O1 (strain M66-2): guaA (C3LT21; by sequence model)
- Vibrio parahaemolyticus serotype O3:K6 (strain RIMD 2210633): guaA (Q87S07; by sequence model)
- Vibrio vulnificus (strain CMCP6): guaA (Q8DF07; by sequence model)
- Vibrio vulnificus (strain YJ016): guaA (Q7MNE1; by sequence model)
- Wigglesworthia glossinidia brevipalpis: guaA (Q8D1V0; by sequence model)
- Wolbachia pipientis subsp. Culex pipiens (strain wPip): guaA (B3CPU7; by sequence model)
- Wolbachia pipientis wMel: guaA (Q73IH1; by sequence model)
- Wolbachia sp. subsp. Brugia malayi (strain TRS): guaA (Q5GSJ3; by sequence model)
- Wolbachia sp. subsp. Drosophila simulans (strain wRi): guaA (C0R5H8; by sequence model)
- Wolinella succinogenes (strain ATCC 29543 / DSM 1740 / CCUG 13145 / JCM 31913 / LMG 7466 / NCTC 11488 / FDC 602W) (Vibrio succinogenes): guaA (Q7M8K2; by sequence model)
- Xanthomonas campestris pv. campestris (strain 8004): guaA (Q4UVC5; by sequence model)
- Xanthomonas campestris pv. campestris (strain ATCC 33913 / DSM 3586 / NCPPB 528 / LMG 568 / P 25): guaA (Q8P8Q6; by sequence model)
- Xanthomonas campestris pv. campestris (strain B100): guaA (B0RSB6; by sequence model)
- Xanthomonas citri pv. citri (strain 306): guaA (Q8PK88; by sequence model)
- Xanthomonas euvesicatoria pv. vesicatoria (strain 85-10) (Xanthomonas campestris pv. vesicatoria): guaA (Q3BSP7; by sequence model)
- Xanthomonas oryzae pv. oryzae (strain KACC10331 / KXO85): guaA (Q5H0S2; by sequence model)
- Xanthomonas oryzae pv. oryzae (strain MAFF 311018): guaA (Q2P3Q9; by sequence model)
- Xanthomonas oryzae pv. oryzae (strain PXO99A): guaA (B2SLG1; by sequence model)
- Xylella fastidiosa (strain 9a5c): guaA (Q9PAR6)
- Xylella fastidiosa (strain M12): guaA (B0U3R8; by sequence model)
- Xylella fastidiosa (strain M23): guaA (B2I6W2; by sequence model)
- Xylella fastidiosa (strain Temecula1 / ATCC 700964): guaA (Q87BK6; by sequence model)
- Yarrowia lipolytica (strain CLIB 122 / E 150) (Yeast) (Candida lipolytica): GUA1 (Q6CEF3; by similarity)
- Yersinia enterocolitica serotype O:8 / biotype 1B (strain NCTC 13174 / 8081): guaA (A1JKT2; by sequence model)
- Yersinia pestis: guaA (Q8ZCU4; by sequence model)
- Yersinia pestis (strain Pestoides F): guaA (A4TMS8; by sequence model)
- Yersinia pestis bv. Antiqua (strain Angola): guaA (A9R7Z2; by sequence model)
- Yersinia pestis bv. Antiqua (strain Antiqua): guaA (Q1C5J6; by sequence model)
- Yersinia pestis bv. Antiqua (strain Nepal516): guaA (Q1CK82; by sequence model)
- Yersinia pseudotuberculosis serotype I (strain IP32953): guaA (Q668A8; by sequence model)
- Yersinia pseudotuberculosis serotype IB (strain PB1/+): guaA (B2K9P0; by sequence model)
- Yersinia pseudotuberculosis serotype O:1b (strain IP 31758): guaA (A7FFZ9; by sequence model)
- Yersinia pseudotuberculosis serotype O:3 (strain YPIII): guaA (B1JSB0; by sequence model)
- Zymomonas mobilis subsp. mobilis (strain ATCC 31821 / ZM4 / CP4): guaA (Q5NN19; by sequence model)

Literature: PMID:2982857, PMID:13563458, PMID:17103135, PMID:39291305

Enzyme classification: EC 6.3.5.2, GMP synthase (glutamine-hydrolyzing)
Gene Ontology function: GO:0003922 GMP synthase (glutamine-hydrolyzing) activity
Cross-references: EcoCyc GMP-SYN-GLUT-RXN; MetaCyc GMP-SYN-GLUT-RXN; M-CSA M0234; Reactome R-HSA-73792.6; KEGG R01231
Comment: Multi-step reaction: RHEA:15889 and RHEA:18301
Rhea entry RHEA:11680. (part 2 of 2)
